Pathway: fatty acid beta-oxidation
Organism: Acinetobacter baumannii (strain AYE)

Class: Lipid metabolism

Member: 3-ketoacyl-CoA thiolase, gene fadA (ABAYE3471), UniProt B0VE46, EC 2.3.1.16
  an acyl-CoA + acetyl-CoA = a 3-oxoacyl-CoA + CoA [RHEA:21564]
  Location: Cytoplasm
  Evidence for the pathway: by sequence model
Member: Fatty acid oxidation complex subunit alpha, gene fadB (ABAYE3470), UniProt B0VE45, EC 4.2.1.17, 5.1.2.3, 5.3.3.8, 1.1.1.35
  a (3S)-3-hydroxyacyl-CoA + NAD(+) = a 3-oxoacyl-CoA + NADH + H(+) [RHEA:22432]
  a (3S)-3-hydroxyacyl-CoA = a (2E)-enoyl-CoA + H2O [RHEA:16105]
  a 4-saturated-(3S)-3-hydroxyacyl-CoA = a (3E)-enoyl-CoA + H2O [RHEA:20724]
  (3S)-3-hydroxybutanoyl-CoA = (3R)-3-hydroxybutanoyl-CoA [RHEA:21760]
  a (3Z)-enoyl-CoA = a 4-saturated (2E)-enoyl-CoA [RHEA:45900]
  a (3E)-enoyl-CoA = a 4-saturated (2E)-enoyl-CoA [RHEA:45228]
  Function: Involved in the aerobic and anaerobic degradation of long-chain fatty acids via beta-oxidation cycle. Catalyzes the formation of 3-oxoacyl-CoA from enoyl-CoA via L-3-hydroxyacyl-CoA. It can also use D-3-hydroxyacyl-CoA and cis-3-enoyl-CoA as substrate.
  Evidence for the pathway: by sequence model
